SynGO synapse annotation of Apbb1
Organism: Rattus norvegicus
Type: Gene Ontology causal activity model
Rationale: Confocal images of neurons stained with antibodies against APBB1/Fe65 and synaptophysin shows colocalisation of both proteins in a synaptic staining pattern. Live-imaging experiments further illustrate punctate colocalisation of APBB1-EGFP and with synaptobrevin-DsRed puncta in axons.. Experimental description: Materials and Methods. "Primary neuronal cultures were prepared from cortices of embryonic day (E) 17 or postnatal day (P) 1 rats."

Annotated activities:
1. activity of Apbb1 [cell-based assay, confocal microscopy, immunodetection assay: PMID 12843239]
   occurs in: presynapse (part of cerebral cortex) [PMID 12843239]

Gene products: Apbb1